SBML model, repository systemsomicslab/MSLipidMapper: Metabolism of lipids (part 8 of 11)

Organism: Schizosaccharomyces pombe 972h-
Annotated as: Reactome R-SPO-556833, GO:0006629

This event has been computationally inferred from an event that has been demonstrated in another species.The inference is based on the homology mapping from PANTHER. Briefly, reactions for which all involved PhysicalEntities (in input, output and catalyst) have a mapped orthologue/paralogue (for complexes at least 75% of components must have a mapping) are inferred to the other species. High level events are also inferred for these events to allow for easier navigation.More details and caveats of the event inference in Reactome. For details on PANTHER see also: http://www.pantherdb.org/about.jsp

99. Ceramide synthases transfer acyl-CoA onto sphingoid: acyl-CoA [cytosol] [cytosol] + sphingoid base [cytoplasm] [cytoplasm] => CoA-SH [cytosol] [cytosol] + DHCE [endoplasmic reticulum membrane] [endoplasmic reticulum membrane] + H+ [cytosol] [cytosol]
   catalyst: Ceramide synthases [endoplasmic reticulum membrane] [endoplasmic reticulum membrane]
   Reactome R-SPO-428185, GO:0050291, EC 2.3.1.24
   This event has been computationally inferred from an event that has been demonstrated in another species.The inference is based on the homology mapping from PANTHER. Briefly, reactions for which all involved PhysicalEntities (in input, output and catalyst) have a mapped orthologue/paralogue (for complexes at least 75% of components must have a mapping) are inferred to the other species. High level events are also inferred for these events to allow for easier navigation.More details and caveats of the event inference in Reactome. For details on PANTHER see also: http://www.pantherdb.org/about.jsp
100. LTC4 is exported from the cytosol by ABCC1: ATP [cytosol] [cytosol] + H2O [cytosol] [cytosol] + LTC4 [cytosol] [cytosol] => ADP [cytosol] [cytosol] + H+ [cytosol] [cytosol] + LTC4 [extracellular region] [extracellular region] + Pi [cytosol] [cytosol]
   catalyst: Homologues of ABCC1 [plasma membrane] [plasma membrane]
   Reactome R-SPO-266070, GO:0140359
   This event has been computationally inferred from an event that has been demonstrated in another species.The inference is based on the homology mapping from PANTHER. Briefly, reactions for which all involved PhysicalEntities (in input, output and catalyst) have a mapped orthologue/paralogue (for complexes at least 75% of components must have a mapping) are inferred to the other species. High level events are also inferred for these events to allow for easier navigation.More details and caveats of the event inference in Reactome. For details on PANTHER see also: http://www.pantherdb.org/about.jsp
101. 1-acyl LPA is acylated to PA by AGPAT5 (OM): acyl-CoA [cytosol] [cytosol] + 1-acyl LPA [mitochondrial outer membrane] [mitochondrial outer membrane] => PA [mitochondrial outer membrane] [mitochondrial outer membrane] + CoA-SH [cytosol] [cytosol]
   catalyst: AGPAT5 [mitochondrial outer membrane] [mitochondrial outer membrane]
   Reactome R-SPO-1482548, GO:0003841, EC 2.3.1.51
   This event has been computationally inferred from an event that has been demonstrated in another species.The inference is based on the homology mapping from PANTHER. Briefly, reactions for which all involved PhysicalEntities (in input, output and catalyst) have a mapped orthologue/paralogue (for complexes at least 75% of components must have a mapping) are inferred to the other species. High level events are also inferred for these events to allow for easier navigation.More details and caveats of the event inference in Reactome. For details on PANTHER see also: http://www.pantherdb.org/about.jsp
102. CDP-Cho and DAG are converted to PC by CEPT1 at the ER membrane: DAG [endoplasmic reticulum membrane] [endoplasmic reticulum membrane] + CDP-Cho [cytosol] [cytosol] => CMP [cytosol] [cytosol] + PC [endoplasmic reticulum membrane] [endoplasmic reticulum membrane]
   catalyst: CEPT1:Mg2+/Mn2+ [endoplasmic reticulum membrane] [endoplasmic reticulum membrane]
   Reactome R-SPO-1482961, GO:0004142, EC 2.7.8.2
   This event has been computationally inferred from an event that has been demonstrated in another species.The inference is based on the homology mapping from PANTHER. Briefly, reactions for which all involved PhysicalEntities (in input, output and catalyst) have a mapped orthologue/paralogue (for complexes at least 75% of components must have a mapping) are inferred to the other species. High level events are also inferred for these events to allow for easier navigation.More details and caveats of the event inference in Reactome. For details on PANTHER see also: http://www.pantherdb.org/about.jsp
103. DBI, ACBD7 bind MCFA-CoA and LCFA-CoA: MCFA-CoA, LCFA-CoA [endoplasmic reticulum lumen] [endoplasmic reticulum lumen] + DBI, (ACBD7) [endoplasmic reticulum lumen] [endoplasmic reticulum lumen] => DBI,ACBD7:MCFA-CoA,LCFA-CoA [endoplasmic reticulum lumen] [endoplasmic reticulum lumen]
   Reactome R-SPO-8848246, GO:0006637
   This event has been computationally inferred from an event that has been demonstrated in another species.The inference is based on the homology mapping from PANTHER. Briefly, reactions for which all involved PhysicalEntities (in input, output and catalyst) have a mapped orthologue/paralogue (for complexes at least 75% of components must have a mapping) are inferred to the other species. High level events are also inferred for these events to allow for easier navigation.More details and caveats of the event inference in Reactome. For details on PANTHER see also: http://www.pantherdb.org/about.jsp
104. SCD desaturates ST-CoA to OLE-CoA: 2 Fe(2+)Cb5 [cytosol] [cytosol] + ST-CoA [cytosol] [cytosol] + 2 H+ [cytosol] [cytosol] + O2 [cytosol] [cytosol] => 2 Fe(3+)Cb5 [cytosol] [cytosol] + OLE-CoA [cytosol] [cytosol] + 2 H2O [cytosol] [cytosol]
   catalyst: SCD dimer [endoplasmic reticulum membrane] [endoplasmic reticulum membrane]
   Reactome R-SPO-5690565, GO:0004768, EC 1.14.19.1
   This event has been computationally inferred from an event that has been demonstrated in another species.The inference is based on the homology mapping from PANTHER. Briefly, reactions for which all involved PhysicalEntities (in input, output and catalyst) have a mapped orthologue/paralogue (for complexes at least 75% of components must have a mapping) are inferred to the other species. High level events are also inferred for these events to allow for easier navigation.More details and caveats of the event inference in Reactome. For details on PANTHER see also: http://www.pantherdb.org/about.jsp
105. PE is hydrolyzed to 1-acyl LPE by PLA2[2]: PE [endoplasmic reticulum membrane] [endoplasmic reticulum membrane] + H2O [cytosol] [cytosol] => LCFA(-) [endoplasmic reticulum membrane] [endoplasmic reticulum membrane] + 1-acyl LPE [endoplasmic reticulum membrane] [endoplasmic reticulum membrane]
   catalyst: PLA2(8) [cytosol] [cytosol]
   Reactome R-SPO-1482884, GO:0004623, EC 3.1.1.4
   This event has been computationally inferred from an event that has been demonstrated in another species.The inference is based on the homology mapping from PANTHER. Briefly, reactions for which all involved PhysicalEntities (in input, output and catalyst) have a mapped orthologue/paralogue (for complexes at least 75% of components must have a mapping) are inferred to the other species. High level events are also inferred for these events to allow for easier navigation.More details and caveats of the event inference in Reactome. For details on PANTHER see also: http://www.pantherdb.org/about.jsp
106. PLPP1 dephosphorylates extracellular sphingosine-1-phosphate: H2O [extracellular region] [extracellular region] + C18-S1P [extracellular region] [extracellular region] => sphingosine [cytoplasm] [cytoplasm] + Pi [extracellular region] [extracellular region]
   catalyst: dpp1 [plasma membrane] [plasma membrane]
   Reactome R-SPO-428690, GO:0042392
   This event has been computationally inferred from an event that has been demonstrated in another species.The inference is based on the homology mapping from PANTHER. Briefly, reactions for which all involved PhysicalEntities (in input, output and catalyst) have a mapped orthologue/paralogue (for complexes at least 75% of components must have a mapping) are inferred to the other species. High level events are also inferred for these events to allow for easier navigation.More details and caveats of the event inference in Reactome. For details on PANTHER see also: http://www.pantherdb.org/about.jsp
107. AKR1B15 reduces EST17b to E1: NADP+ [mitochondrial matrix] [mitochondrial matrix] + EST17b [mitochondrial matrix] [mitochondrial matrix] => NADPH [mitochondrial matrix] [mitochondrial matrix] + H+ [mitochondrial matrix] [mitochondrial matrix] + E1 [mitochondrial matrix] [mitochondrial matrix]
   catalyst: Homologues of AKR1B15 [mitochondrial matrix] [mitochondrial matrix]
   Reactome R-SPO-5696822, GO:0004303, EC 1.1.1.62
   This event has been computationally inferred from an event that has been demonstrated in another species.The inference is based on the homology mapping from PANTHER. Briefly, reactions for which all involved PhysicalEntities (in input, output and catalyst) have a mapped orthologue/paralogue (for complexes at least 75% of components must have a mapping) are inferred to the other species. High level events are also inferred for these events to allow for easier navigation.More details and caveats of the event inference in Reactome. For details on PANTHER see also: http://www.pantherdb.org/about.jsp
108. 1-acyl LPC is acylated to PC by LPCAT: acyl-CoA [cytosol] [cytosol] + 1-acyl LPC [endoplasmic reticulum membrane] [endoplasmic reticulum membrane] => CoA-SH [cytosol] [cytosol] + PC [endoplasmic reticulum membrane] [endoplasmic reticulum membrane]
   catalyst: ale1 [endoplasmic reticulum membrane] [endoplasmic reticulum membrane] (species_11070541)
   Reactome R-SPO-1482547, GO:0003841, EC 2.3.1.51
   This event has been computationally inferred from an event that has been demonstrated in another species.The inference is based on the homology mapping from PANTHER. Briefly, reactions for which all involved PhysicalEntities (in input, output and catalyst) have a mapped orthologue/paralogue (for complexes at least 75% of components must have a mapping) are inferred to the other species. High level events are also inferred for these events to allow for easier navigation.More details and caveats of the event inference in Reactome. For details on PANTHER see also: http://www.pantherdb.org/about.jsp
109. PA is converted to CDP-DAG by CDS1: PA [endoplasmic reticulum membrane] [endoplasmic reticulum membrane] + CTP [cytosol] [cytosol] => PPi [cytosol] [cytosol] + CDP-DAG [endoplasmic reticulum membrane] [endoplasmic reticulum membrane]
   catalyst: CDS1:Mg2+ [endoplasmic reticulum membrane] [endoplasmic reticulum membrane]
   Reactome R-SPO-1483121, GO:0004605, EC 2.7.7.41
   This event has been computationally inferred from an event that has been demonstrated in another species.The inference is based on the homology mapping from PANTHER. Briefly, reactions for which all involved PhysicalEntities (in input, output and catalyst) have a mapped orthologue/paralogue (for complexes at least 75% of components must have a mapping) are inferred to the other species. High level events are also inferred for these events to allow for easier navigation.More details and caveats of the event inference in Reactome. For details on PANTHER see also: http://www.pantherdb.org/about.jsp
110. CYP51A1 demethylates LAN: LAN [endoplasmic reticulum membrane] [endoplasmic reticulum membrane] + 3 H+ [cytosol] [cytosol] + 3 O2 [cytosol] [cytosol] + 3 NADPH [cytosol] [cytosol] => 4,4DMCHtOL [endoplasmic reticulum membrane] [endoplasmic reticulum membrane] + 3 NADP+ [cytosol] [cytosol] + HCOOH [cytosol] [cytosol] + 4 H2O [cytosol] [cytosol]
   catalyst: CYP51A1 [endoplasmic reticulum membrane] [endoplasmic reticulum membrane]
   Reactome R-SPO-194678, GO:0016712, EC 1.14.14.1
   This event has been computationally inferred from an event that has been demonstrated in another species.The inference is based on the homology mapping from PANTHER. Briefly, reactions for which all involved PhysicalEntities (in input, output and catalyst) have a mapped orthologue/paralogue (for complexes at least 75% of components must have a mapping) are inferred to the other species. High level events are also inferred for these events to allow for easier navigation.More details and caveats of the event inference in Reactome. For details on PANTHER see also: http://www.pantherdb.org/about.jsp
111. 2-MAG is hydrolyzed to fatty acid and glycerol by MGLL: 2-MAG [endoplasmic reticulum membrane] [endoplasmic reticulum membrane] + H2O [cytosol] [cytosol] => Glycerol [cytosol] [cytosol] + fatty acid [endoplasmic reticulum membrane] [endoplasmic reticulum membrane]
   catalyst: MGLL dimer [endoplasmic reticulum membrane] [endoplasmic reticulum membrane]
   Reactome R-SPO-1482543, GO:0047372, EC 3.1.1.23
   This event has been computationally inferred from an event that has been demonstrated in another species.The inference is based on the homology mapping from PANTHER. Briefly, reactions for which all involved PhysicalEntities (in input, output and catalyst) have a mapped orthologue/paralogue (for complexes at least 75% of components must have a mapping) are inferred to the other species. High level events are also inferred for these events to allow for easier navigation.More details and caveats of the event inference in Reactome. For details on PANTHER see also: http://www.pantherdb.org/about.jsp
112. PI4P is phosphorylated to PI(4,5)P2 by PIP5K1A-C at the plasma membrane: ATP [cytosol] [cytosol] + PI4P [plasma membrane] [plasma membrane] => ADP [cytosol] [cytosol] + PI(4,5)P2 [plasma membrane] [plasma membrane]
   catalyst: its3 [cytosol] [cytosol]
   Reactome R-SPO-1676082, GO:0016308, EC 2.7.1.68
   This event has been computationally inferred from an event that has been demonstrated in another species.The inference is based on the homology mapping from PANTHER. Briefly, reactions for which all involved PhysicalEntities (in input, output and catalyst) have a mapped orthologue/paralogue (for complexes at least 75% of components must have a mapping) are inferred to the other species. High level events are also inferred for these events to allow for easier navigation.More details and caveats of the event inference in Reactome. For details on PANTHER see also: http://www.pantherdb.org/about.jsp
113. ACLY tetramer binds ETC-1002-CoA: ACLY tetramer [cytosol] [cytosol] + ETC-1002-CoA [cytosol] [cytosol] => ACLY tetramer:ETC-1002-CoA [cytosol] [cytosol]
   Reactome R-SPO-9734540
   This event has been computationally inferred from an event that has been demonstrated in another species.The inference is based on the homology mapping from PANTHER. Briefly, reactions for which all involved PhysicalEntities (in input, output and catalyst) have a mapped orthologue/paralogue (for complexes at least 75% of components must have a mapping) are inferred to the other species. High level events are also inferred for these events to allow for easier navigation.More details and caveats of the event inference in Reactome. For details on PANTHER see also: http://www.pantherdb.org/about.jsp
114. PI is phosphorylated to PI4P by PI4KA/2B at the ER membrane: ATP [cytosol] [cytosol] + PI [endoplasmic reticulum membrane] [endoplasmic reticulum membrane] => ADP [cytosol] [cytosol] + PI4P [endoplasmic reticulum membrane] [endoplasmic reticulum membrane]
   catalyst: PI4KA/2B [cytosol] [cytosol]
   Reactome R-SPO-1675813, GO:0004430, EC 2.7.1.67
   This event has been computationally inferred from an event that has been demonstrated in another species.The inference is based on the homology mapping from PANTHER. Briefly, reactions for which all involved PhysicalEntities (in input, output and catalyst) have a mapped orthologue/paralogue (for complexes at least 75% of components must have a mapping) are inferred to the other species. High level events are also inferred for these events to allow for easier navigation.More details and caveats of the event inference in Reactome. For details on PANTHER see also: http://www.pantherdb.org/about.jsp
115. Squalene is oxidized to its epoxide: H+ [cytosol] [cytosol] + O2 [cytosol] [cytosol] + SQNE [cytosol] [cytosol] + NADPH [cytosol] [cytosol] => NADP+ [cytosol] [cytosol] + H2O [cytosol] [cytosol] + SQOX [cytosol] [cytosol]
   catalyst: SQLE:FAD [endoplasmic reticulum membrane] [endoplasmic reticulum membrane]
   Reactome R-SPO-191299, GO:0004506, EC 1.14.14.17
   This event has been computationally inferred from an event that has been demonstrated in another species.The inference is based on the homology mapping from PANTHER. Briefly, reactions for which all involved PhysicalEntities (in input, output and catalyst) have a mapped orthologue/paralogue (for complexes at least 75% of components must have a mapping) are inferred to the other species. High level events are also inferred for these events to allow for easier navigation.More details and caveats of the event inference in Reactome. For details on PANTHER see also: http://www.pantherdb.org/about.jsp
116. LTA4H:Zn2+ hydrolyses 7S(8)-epoxy-17(S)-HDHA to RvD1 or RvD2: 7S(8)-epoxy-17(S)-HDHA [cytosol] [cytosol] + H2O [cytosol] [cytosol] => RvD1, RvD2 [cytosol] [cytosol]
   catalyst: LTA4H:Zn2+ [cytosol] [cytosol]
   Reactome R-SPO-9020258, GO:0004301, EC 3.3.2.10
   This event has been computationally inferred from an event that has been demonstrated in another species.The inference is based on the homology mapping from PANTHER. Briefly, reactions for which all involved PhysicalEntities (in input, output and catalyst) have a mapped orthologue/paralogue (for complexes at least 75% of components must have a mapping) are inferred to the other species. High level events are also inferred for these events to allow for easier navigation.More details and caveats of the event inference in Reactome. For details on PANTHER see also: http://www.pantherdb.org/about.jsp
117. PI(4,5)P2 is dephosphorylated to PI4P by SYNJ/INPP5[1] at the plasma membrane: PI(4,5)P2 [plasma membrane] [plasma membrane] + H2O [cytosol] [cytosol] => Pi [cytosol] [cytosol] + PI4P [plasma membrane] [plasma membrane]
   catalyst: SYNJ/INPP5(1) [cytosol] [cytosol]
   Reactome R-SPO-1676177, GO:0004439, EC 3.1.3.36
   This event has been computationally inferred from an event that has been demonstrated in another species.The inference is based on the homology mapping from PANTHER. Briefly, reactions for which all involved PhysicalEntities (in input, output and catalyst) have a mapped orthologue/paralogue (for complexes at least 75% of components must have a mapping) are inferred to the other species. High level events are also inferred for these events to allow for easier navigation.More details and caveats of the event inference in Reactome. For details on PANTHER see also: http://www.pantherdb.org/about.jsp
118. 5beta-cholestan-7alpha,27-diol-3-one is reduced to 5beta-cholestan-3alpha,7alpha,27-triol: H+ [cytosol] [cytosol] + NADPH [cytosol] [cytosol] + 5beta-cholestan-7alpha,27-diol-3-one [cytosol] [cytosol] => 5beta-cholestan-3alpha,7alpha,26-triol [cytosol] [cytosol] + NADP+ [cytosol] [cytosol]
   catalyst: Homologues of AKR1C4 [cytosol] [cytosol]
   Reactome R-SPO-193841, GO:0008106, EC 1.1.1.2
   This event has been computationally inferred from an event that has been demonstrated in another species.The inference is based on the homology mapping from PANTHER. Briefly, reactions for which all involved PhysicalEntities (in input, output and catalyst) have a mapped orthologue/paralogue (for complexes at least 75% of components must have a mapping) are inferred to the other species. High level events are also inferred for these events to allow for easier navigation.More details and caveats of the event inference in Reactome. For details on PANTHER see also: http://www.pantherdb.org/about.jsp
119. CDP-ETA and DAG are converted to PE by CEPT1/EPT1: DAG [endoplasmic reticulum membrane] [endoplasmic reticulum membrane] + CDP-ETA [cytosol] [cytosol] => CMP [cytosol] [cytosol] + PE [endoplasmic reticulum membrane] [endoplasmic reticulum membrane]
   catalyst: CEPT1/EPT1 [endoplasmic reticulum membrane] [endoplasmic reticulum membrane]
   Reactome R-SPO-1482962, GO:0004307, EC 2.7.8.1
   This event has been computationally inferred from an event that has been demonstrated in another species.The inference is based on the homology mapping from PANTHER. Briefly, reactions for which all involved PhysicalEntities (in input, output and catalyst) have a mapped orthologue/paralogue (for complexes at least 75% of components must have a mapping) are inferred to the other species. High level events are also inferred for these events to allow for easier navigation.More details and caveats of the event inference in Reactome. For details on PANTHER see also: http://www.pantherdb.org/about.jsp
120. PI is phosphorylated to PI3P by PIK3C2A/3 at the early endosome membrane: ATP [cytosol] [cytosol] + PI [early endosome membrane] [early endosome membrane] => PI3P [early endosome membrane] [early endosome membrane] + ADP [cytosol] [cytosol]
   catalyst: PIK3C3:Mn2+:PIK3R4:Mn2+ [cytosol] [cytosol]
   Reactome R-SPO-1675939, GO:0016303, EC 2.7.1.137
   This event has been computationally inferred from an event that has been demonstrated in another species.The inference is based on the homology mapping from PANTHER. Briefly, reactions for which all involved PhysicalEntities (in input, output and catalyst) have a mapped orthologue/paralogue (for complexes at least 75% of components must have a mapping) are inferred to the other species. High level events are also inferred for these events to allow for easier navigation.More details and caveats of the event inference in Reactome. For details on PANTHER see also: http://www.pantherdb.org/about.jsp
121. holo-FDPS dimer binds NBPs: NBPs [cytosol] [cytosol] + holo-FDPS dimer [cytosol] [cytosol] => holo-FDPS dimer:NBPs [cytosol] [cytosol]
   Reactome R-SPO-9717841
   This event has been computationally inferred from an event that has been demonstrated in another species.The inference is based on the homology mapping from PANTHER. Briefly, reactions for which all involved PhysicalEntities (in input, output and catalyst) have a mapped orthologue/paralogue (for complexes at least 75% of components must have a mapping) are inferred to the other species. High level events are also inferred for these events to allow for easier navigation.More details and caveats of the event inference in Reactome. For details on PANTHER see also: http://www.pantherdb.org/about.jsp
122. pAMPK inactivates ACACB, inhibiting malonyl-CoA synthesis: ATP [cytosol] [cytosol] + Btn-ACACB:2Mn2+ polymer [mitochondrial outer membrane] [mitochondrial outer membrane] => ADP [cytosol] [cytosol] + H+ [cytosol] [cytosol] + Btn-p-S222-ACACB:2Mn2+ polymer [mitochondrial outer membrane] [mitochondrial outer membrane]
   catalyst: AMPK heterotrimer (active) [cytosol] [cytosol]
   Reactome R-SPO-200423, GO:0055089, GO:0004679, EC 2.7.11.1
   This event has been computationally inferred from an event that has been demonstrated in another species.The inference is based on the homology mapping from PANTHER. Briefly, reactions for which all involved PhysicalEntities (in input, output and catalyst) have a mapped orthologue/paralogue (for complexes at least 75% of components must have a mapping) are inferred to the other species. High level events are also inferred for these events to allow for easier navigation.More details and caveats of the event inference in Reactome. For details on PANTHER see also: http://www.pantherdb.org/about.jsp
123. PI is phosphorylated to PI3P by PIK3C2A/3 at the Golgi membrane: ATP [cytosol] [cytosol] + PI [Golgi membrane] [Golgi membrane] => ADP [cytosol] [cytosol] + PI3P [Golgi membrane] [Golgi membrane]
   catalyst: PIK3C3:Mn2+:PIK3R4:Mn2+ [cytosol] [cytosol]
   Reactome R-SPO-1675961, GO:0016303, EC 2.7.1.137
   This event has been computationally inferred from an event that has been demonstrated in another species.The inference is based on the homology mapping from PANTHER. Briefly, reactions for which all involved PhysicalEntities (in input, output and catalyst) have a mapped orthologue/paralogue (for complexes at least 75% of components must have a mapping) are inferred to the other species. High level events are also inferred for these events to allow for easier navigation.More details and caveats of the event inference in Reactome. For details on PANTHER see also: http://www.pantherdb.org/about.jsp
124. 4,4-dimethylcholesta-8(9),14,24-trien-3beta-ol is reduced to 4,4-dimethylcholesta-8(9),24-dien-3beta-ol [LBR]: H+ [nuclear envelope] [nuclear envelope] + 4,4DMCHtOL [nuclear envelope] [nuclear envelope] + NADPH [nuclear envelope] [nuclear envelope] => NADP+ [nuclear envelope] [nuclear envelope] + 14DMLANOL [nuclear envelope] [nuclear envelope]
   catalyst: LBR [nuclear envelope] [nuclear envelope]
   Reactome R-SPO-194674, GO:0050613, EC 1.3.1.70
   This event has been computationally inferred from an event that has been demonstrated in another species.The inference is based on the homology mapping from PANTHER. Briefly, reactions for which all involved PhysicalEntities (in input, output and catalyst) have a mapped orthologue/paralogue (for complexes at least 75% of components must have a mapping) are inferred to the other species. High level events are also inferred for these events to allow for easier navigation.More details and caveats of the event inference in Reactome. For details on PANTHER see also: http://www.pantherdb.org/about.jsp
125. LTA4H:Zn2+ hydrolyses 5S,6S-epoxy-18(S)-HEPE to 18(S)-RvE1: H2O [cytosol] [cytosol] + 5S,6S-epoxy-18(S)-HEPE [cytosol] [cytosol] => 18(S)-RvE1 [cytosol] [cytosol]
   catalyst: LTA4H:Zn2+ [cytosol] [cytosol]
   Reactome R-SPO-9018862, GO:0004301, EC 3.3.2.10
   This event has been computationally inferred from an event that has been demonstrated in another species.The inference is based on the homology mapping from PANTHER. Briefly, reactions for which all involved PhysicalEntities (in input, output and catalyst) have a mapped orthologue/paralogue (for complexes at least 75% of components must have a mapping) are inferred to the other species. High level events are also inferred for these events to allow for easier navigation.More details and caveats of the event inference in Reactome. For details on PANTHER see also: http://www.pantherdb.org/about.jsp
126. PI(3,5)P2 is dephosphorylated to PI5P by MTMR2:SBF1: PI(3,5)P2 [endoplasmic reticulum membrane] [endoplasmic reticulum membrane] + H2O [cytosol] [cytosol] => PI5P [endoplasmic reticulum membrane] [endoplasmic reticulum membrane] + Pi [cytosol] [cytosol]
   catalyst: MTMR2:SBF1 [endoplasmic reticulum membrane] [endoplasmic reticulum membrane]
   Reactome R-SPO-6809778, GO:0052629, EC 3.1.3.95
   This event has been computationally inferred from an event that has been demonstrated in another species.The inference is based on the homology mapping from PANTHER. Briefly, reactions for which all involved PhysicalEntities (in input, output and catalyst) have a mapped orthologue/paralogue (for complexes at least 75% of components must have a mapping) are inferred to the other species. High level events are also inferred for these events to allow for easier navigation.More details and caveats of the event inference in Reactome. For details on PANTHER see also: http://www.pantherdb.org/about.jsp
127. 2-acyl LPE is hydrolyzed to GPETA by PLA2G4C: 2-acyl LPE [endoplasmic reticulum membrane] [endoplasmic reticulum membrane] + H2O [cytosol] [cytosol] => LCFA(-) [endoplasmic reticulum membrane] [endoplasmic reticulum membrane] + GPETA [cytosol] [cytosol]
   catalyst: Homologues of PLA2G4C [endoplasmic reticulum membrane] [endoplasmic reticulum membrane]
   Reactome R-SPO-1482545, GO:0004622, EC 3.1.1.5
   This event has been computationally inferred from an event that has been demonstrated in another species.The inference is based on the homology mapping from PANTHER. Briefly, reactions for which all involved PhysicalEntities (in input, output and catalyst) have a mapped orthologue/paralogue (for complexes at least 75% of components must have a mapping) are inferred to the other species. High level events are also inferred for these events to allow for easier navigation.More details and caveats of the event inference in Reactome. For details on PANTHER see also: http://www.pantherdb.org/about.jsp
128. PI is phosphorylated to PI4P by PI4K2A/B at the early endosome membrane: ATP [cytosol] [cytosol] + PI [early endosome membrane] [early endosome membrane] => PI4P [early endosome membrane] [early endosome membrane] + ADP [cytosol] [cytosol]
   catalyst: lsb6 [cytosol] [cytosol]
   Reactome R-SPO-1675974, GO:0004430, EC 2.7.1.67
   This event has been computationally inferred from an event that has been demonstrated in another species.The inference is based on the homology mapping from PANTHER. Briefly, reactions for which all involved PhysicalEntities (in input, output and catalyst) have a mapped orthologue/paralogue (for complexes at least 75% of components must have a mapping) are inferred to the other species. High level events are also inferred for these events to allow for easier navigation.More details and caveats of the event inference in Reactome. For details on PANTHER see also: http://www.pantherdb.org/about.jsp